Pathway: isopentenyl diphosphate biosynthesis via DXP pathway
Organism: Escherichia coli (strain K12 / DH10B)

Class: Isoprenoid biosynthesis

Sub-pathway: isopentenyl diphosphate from 1-deoxy-D-xylulose 5-phosphate
Step 2 of 6: 2-C-methyl-D-erythritol 4-phosphate cytidylyltransferase, gene ispD (ECDH10B_2915), UniProt B1XCS3, EC 2.7.7.60
  2-C-methyl-D-erythritol 4-phosphate + CTP + H(+) = 4-CDP-2-C-methyl-D-erythritol + diphosphate [RHEA:13429]
  Function: Catalyzes the formation of 4-diphosphocytidyl-2-C-methyl-D-erythritol from CTP and 2-C-methyl-D-erythritol 4-phosphate (MEP).
  Evidence for the pathway: by sequence model
Step 3 of 6: 4-diphosphocytidyl-2-C-methyl-D-erythritol kinase, gene ispE (ECDH10B_1261), UniProt B1XAP9, EC 2.7.1.148
  4-CDP-2-C-methyl-D-erythritol + ATP = 4-CDP-2-C-methyl-D-erythritol 2-phosphate + ADP + H(+) [RHEA:18437]
  Function: Catalyzes the phosphorylation of the position 2 hydroxy group of 4-diphosphocytidyl-2C-methyl-D-erythritol.
  Evidence for the pathway: by sequence model
Step 4 of 6: 2-C-methyl-D-erythritol 2,4-cyclodiphosphate synthase, gene ispF (ECDH10B_2914), UniProt B1XCS2, EC 4.6.1.12
  4-CDP-2-C-methyl-D-erythritol 2-phosphate = 2-C-methyl-D-erythritol 2,4-cyclic diphosphate + CMP [RHEA:23864]
  Cofactors: a divalent metal cation
  Function: Involved in the biosynthesis of isopentenyl diphosphate (IPP) and dimethylallyl diphosphate (DMAPP), two major building blocks of isoprenoid compounds. Catalyzes the conversion of 4-diphosphocytidyl-2-C-methyl-D-erythritol 2-phosphate (CDP-ME2P) to 2-C-methyl-D-erythritol 2,4-cyclodiphosphate (ME-CPP) with a corresponding release of cytidine 5-monophosphate (CMP).
  Evidence for the pathway: by sequence model
Step 5 of 6: 4-hydroxy-3-methylbut-2-en-1-yl diphosphate synthase (flavodoxin), gene ispG (ECDH10B_2681), UniProt B1XAZ0, EC 1.17.7.3
  (2E)-4-hydroxy-3-methylbut-2-enyl diphosphate + oxidized [flavodoxin] + H2O + 2 H(+) = 2-C-methyl-D-erythritol 2,4-cyclic diphosphate + reduced [flavodoxin] [RHEA:43604]
  Cofactors: [4Fe-4S] cluster
  Function: Converts 2C-methyl-D-erythritol 2,4-cyclodiphosphate (ME-2,4cPP) into 1-hydroxy-2-methyl-2-(E)-butenyl 4-diphosphate.
  Evidence for the pathway: by sequence model
Step 6 of 6: 4-hydroxy-3-methylbut-2-enyl diphosphate reductase, gene ispH (ECDH10B_0030), UniProt B1XBF4, EC 1.17.7.4
  isopentenyl diphosphate + 2 oxidized [2Fe-2S]-[ferredoxin] + H2O = (2E)-4-hydroxy-3-methylbut-2-enyl diphosphate + 2 reduced [2Fe-2S]-[ferredoxin] + 2 H(+) [RHEA:24488]
  dimethylallyl diphosphate + 2 oxidized [2Fe-2S]-[ferredoxin] + H2O = (2E)-4-hydroxy-3-methylbut-2-enyl diphosphate + 2 reduced [2Fe-2S]-[ferredoxin] + 2 H(+) [RHEA:24825]
  Cofactors: [4Fe-4S] cluster
  Function: Catalyzes the conversion of 1-hydroxy-2-methyl-2-(E)-butenyl 4-diphosphate (HMBPP) into a mixture of isopentenyl diphosphate (IPP) and dimethylallyl diphosphate (DMAPP). Acts in the terminal step of the DOXP/MEP pathway for isoprenoid precursor biosynthesis.
  Evidence for the pathway: by sequence model
